Genetic Determinants for Pyomelanin Production and Its Protective Effect against Oxidative Stress in Ralstonia solanacearum
Genetic Determinants for Pyomelanin Production and Its Protective Effect against Oxidative Stress in Ralstonia solanacearum. Shabir Ahmad, et al. PLoS One. 2016;11(8):e0160845. PMC4981395, F1

Tyrosine catabolic pathway linked with pyomelanin production. TyrB, aromatic amino acid aminotransferase; HppD, 4-hydroxyphenylpyruvate dioxygenase; HmgA, homogentisate dioxygenase; MaiA, maleylacetoacetate isomerase; FahA, fumarylacetoacetate hydrolase.
